Methionine Metabolism in Streptomyces coelicolor A3(2)
Subsystem of Sco-GEM, a genome-scale metabolic model of Streptomyces coelicolor A3(2). It holds 20 reactions and 19 genes.
The model file names no subsystems; reactions are grouped by the subsystem or pathway that their identifiers have in BiGG, VMH, KEGG or MetaCyc, so a group may be only a fragment of its pathway.

1. O-acetylhomoserine (thiol)-lyase (AHSERL2), EC 2.5.1.49
   O-Acetyl-L-homoserine + Hydrogen sulfide => Acetate + H+ + L-Homocysteine  (cytoplasm)
   Genes: SCBAC36F5.05c [SCO1294] or SCO4958

2. adenosylhomocysteinase (AHCi), EC 3.3.1.1
   S-Adenosyl-L-homocysteine + H2O <=> Adenosine + L-Homocysteine  (cytoplasm)
   Genes: SCO3023

3. cystathionine beta-synthase (CYSTS), EC 4.2.1.22
   L-Homocysteine + L-Serine <=> L-Cystathionine + H2O  (cytoplasm)
   Genes: SCE25.18c [SCO3077]

4. cystathionine g-lyase (CYSTGL), EC 4.4.1.1
   L-Cystathionine + H2O => 2-Oxobutanoate + L-Cysteine + Ammonium  (cytoplasm)
   Genes: SCO3920

5. cystathionine gamma-synthase (METB1), EC 2.5.1.48
   O-Acetyl-L-homoserine + L-Cysteine => Acetate + L-Cystathionine + H+  (cytoplasm)
   Genes: SCBAC36F5.05c [SCO1294] or SCO4958

6. cystathionine b-lyase (CYSTL), EC 4.4.1.8
   L-Cystathionine + H2O => L-Homocysteine + Ammonium + Pyruvate  (cytoplasm)
   Genes: malY [SCO0435] or 3SC5B7.09c [SCO0731]

7. homocysteine S-methyltransferase (HCYSMT), EC 2.1.1.10
   S-Adenosyl-L-methionine + L-Homocysteine => S-Adenosyl-L-homocysteine + H+ + L-Methionine  (cytoplasm)
   Genes: mmuM [SCO6137]

8. S-adenosyl-L-methionine:DNA (cytosine-5-)-methyltransferase (DMT), EC 2.1.1.37
   S-Adenosyl-L-methionine + DNA cytosine <=> S-Adenosyl-L-homocysteine + DNA 5-methylcytosine + H+  (cytoplasm)
   Genes: SC3D9.12c [SCO6844]

9. RXN-14147 (ARAT), EC 2.6.1.57
   2-Oxoglutarate + L-Methionine <=> 4-(methylthio)-2-oxobutanoate + L-Glutamate  (cytoplasm)
   Genes: G_SCO5136 [SCO5136]

10. methionine adenosyltransferase (METAT), EC 2.5.1.6
   ATP + H2O + L-Methionine => S-Adenosyl-L-methionine + Phosphate + Diphosphate  (cytoplasm)
   Genes: SCO1476

11. methionine oxidation (spontaneous) (METOX1s)
   Hydrogen peroxide + L-Methionine => H2O + L-Methionine Sulfoxide  (cytoplasm)
   Genes: none (spontaneous)

12. L-methionine-S-oxide reductase (METSOXR1), EC 1.8.4.5
   L-Methionine Sulfoxide + Reduced thioredoxin => H2O + L-Methionine + Oxidized thioredoxin  (cytoplasm)
   Genes: 2SCK31.16 [SCO4956] and (SCO0885 or SCO3889 or SCO5419 or SCO5438)

13. methionine oxidation 2 (spontaneous) (METOX2s)
   Hydrogen peroxide + L-Methionine => H2O + L-methionine-R-sulfoxide  (cytoplasm)
   Genes: none (spontaneous)

14. L-methionine-R-sulfoxide reductase (METSOXR2), EC 1.8.4.14
   L-methionine-R-sulfoxide + Reduced thioredoxin => H2O + L-Methionine + Oxidized thioredoxin  (cytoplasm)
   Genes: SC9B1.08 [SCO6061] and (SCO0885 or SCO3889 or SCO5419 or SCO5438)

15. methionine synthase (METS), EC 2.1.1.13
   5-Methyltetrahydrofolate + L-Homocysteine <=> H+ + L-Methionine + 5,6,7,8-Tetrahydrofolate  (cytoplasm)
   Genes: SCI46.02c [SCO1657]

16. 5-methyltetrahydropteroyltriglutamate-homocysteine S-methyltransferase (MHPGLUT), EC 2.1.1.14
   L-Homocysteine + 5-Methyltetrahydropteroyltri-L-glutamate => Tetrahydropteroyltri-L-glutamate + L-Methionine  (cytoplasm)
   Genes: SCO0985

17. O-succinylhomoserine lyase (L-cysteine) (SHSL1), EC 2.5.1.48
   L-Cysteine + O-Succinyl-L-homoserine => L-Cystathionine + H+ + Succinate  (cytoplasm)
   Genes: SCBAC36F5.05c [SCO1294] or SCO4958

18. homoserine O-succinyltransferase (HSST), EC 2.3.1.46
   L-Homoserine + Succinyl-CoA <=> Coenzyme A + O-Succinyl-L-homoserine  (cytoplasm)

19. O-succinylhomoserine lyase (H2S) (SHSL2), EC 2.5.1.48
   Hydrogen sulfide + O-Succinyl-L-homoserine => H+ + L-Homocysteine + Succinate  (cytoplasm)
   Genes: SCBAC36F5.05c [SCO1294] or SCO4958

20. O-succinylhomoserine lyase (elimination) (SHSL4r), EC 2.5.1.48
   H2O + O-Succinyl-L-homoserine => 2-Oxobutanoate + H+ + Ammonium + Succinate  (cytoplasm)
   Genes: SCBAC36F5.05c [SCO1294] or SCO4958

Genes: SCO3023, SCBAC36F5.05c, SCO4958, G_SCO5136, SCO3920, malY, 3SC5B7.09c, SCE25.18c, SC3D9.12c, mmuM, SCO1476, SCI46.02c, 2SCK31.16, SCO0885, SCO3889, SCO5419, SCO5438, SC9B1.08, SCO0985